7-alpha-hydroxycholest-4-en-3-one 12-alpha-hydroxylase (gene CYP8B1, UniProt Q9UNU6, HMDBP06125, locus 3p22.1); also called 7-alpha-hydroxy-4-cholesten-3-one 12-alpha-hydroxylase, CYPVIIIB1, Cytochrome P450 8B1, Sterol 12-alpha-hydroxylase

Organism: Homo sapiens
EC: 1.14.14.139
Location: Endoplasmic reticulum membrane; Single-pass membrane protein; Single-pass membrane protein; Microsome membrane
General function: Involved in monooxygenase activity
Specific function: Involved in bile acid synthesis and is responsible for the conversion of 7 alpha-hydroxy-4-cholesten-3-one into 7 alpha, 12 alpha-dihydroxy-4-cholesten-3-one. Responsible for the balance between formation of cholic acid and chenodeoxycholic acid. Has a rather broad substrate specificity including a number of 7-alpha-hydroxylated C27 steroids.
Domains: p450 (PF00067)

Reactions:
reaction R04826 (experimental data)

Pathways:
27-Hydroxylase Deficiency (SMP00720); Cerebrotendinous Xanthomatosis (CTX) (SMP00315); Congenital Bile Acid Synthesis Defect Type II (SMP00314); Congenital Bile Acid Synthesis Defect Type III (SMP00318); Familial Hypercholanemia (FHCA) (SMP00317); PPAR signaling pathway (map03320); Primary bile acid biosynthesis (map00120); Primary bile acid biosynthesis (map00120); Zellweger Syndrome (SMP00316)

Associated metabolites:
Heme; NADP; NADPH; 7a-Hydroxy-cholestene-3-one; Oxygen; 7a,12a-Dihydroxy-cholestene-3-one; Water; Hydrogen Ion; 7alpha,12alpha-Dihydroxycholest-4-en-3-one; Bile acid

Gene Ontology:
Biological process: bile acid biosynthetic process; xenobiotic metabolic process
Cellular component: endoplasmic reticulum membrane; integral to membrane
Function: oxidoreductase activity; transition metal ion binding; electron carrier activity; catalytic activity; iron ion binding; monooxygenase activity; binding; metal ion binding; cation binding; heme binding; ion binding
Molecular function: electron carrier activity; oxygen binding; sterol 12-alpha-hydroxylase activity; 7alpha-hydroxycholest-4-en-3-one 12alpha-hydroxylase activity; heme binding; iron ion binding

References:
PMID 14702039, PMID 15489334, PMID 16641997, PMID 10051404